EC 2.7.1.191: protein-Npi-phosphohistidine-D-mannose phosphotransferase (BRENDA)
Reaction: [protein]-Npi-phospho-L-histidine + D-mannose[side 1] = [protein]-L-histidine + D-mannose 6-phosphate[side 2]
Class: Transferases > Transferring phosphorus-containing groups > Phosphotransferases with an alcohol group as acceptor
Synonyms: D-glucosaminate PTS permease component EIIA, D-glucosaminate PTS permease component EIIB, D-glucosaminate PTS permease component EIIC, D-glucosaminate PTS permease component EIID, dgaABCD, EII, EII man, EII(t)Man, EIIABCDman, EIIMan, EIItMan, EIItMan phosphotransferase system permease, enzyme II, Enzyme II Man, enzyme IIMan, II-AMan, II-BMan, II-MMan, II-PMan, IIAB protein, IIABLMan, IIABMan, IIAMan, IIAmannose, IIBMan, IIBmannose, IICMan, IICmannose, IIDMan, IIDmannose, IIIMan, IIMan, ManA, ManB, ManC, manL, manN, mannose enzyme II, mannose family phosphotransferase system permease, mannose permease, mannose permease IID, mannose PTS, mannose PTS permease, mannose transporter, mannose-specific Enzyme II, mannose-specific phosphotransferase system component IID, manR, ManX, manXYZ, ManY, ManZ, MptA, MptC, MptD, phosphoenolpyruvate-dependent phosphotransferase system, protein enzyme II, ptsL pel/ptsM, ptsLPM, ptsM
KEGG pathways: Amino sugar and nucleotide sugar metabolism; Fructose and mannose metabolism
MetaCyc pathways: D-mannose degradation I

Protein:
- Escherichia coli, Escherichia coli 301, Listeria monocytogenes, Listeria monocytogenes BAA-679, Oenococcus oeni, Tetragenococcus halophilus, Tetragenococcus halophilus I-13, Streptococcus mutans, Streptococcus mutans GS5, Enterococcus faecalis, Listeria monocytogenes EGDe, Lactiplantibacillus pentosus, Lactiplantibacillus pentosus MD353, Clostridioides difficile, Clostridioides difficile 630, Streptococcus mutans UA159, Lactococcus lactis, Lactococcus lactis IL1403, Lactiplantibacillus plantarum, Lactiplantibacillus plantarum WQ0815 [Aboulwafa 2003, Vu-Khac 2009, Jamal 2013, Okochi 2007, Abe 1991, Rhiel 1994, Huber 1996, Saris 1987a, Saris 1987b, Liberman 1984, Erni 1987, Stolz 1993, Hechard 2001, Dalet 2001, Chaillou 2001, Plumbridge 1998, Bobrovskyy 2016, Williams 1986, Ma 2020, Zeng 2017, Tymoszewska 2020, Zhou 2016]
- serovar typhimurium; Salmonella enterica [Stock 1982]
- manL (Q9S4L5); Streptococcus salivarius, Streptococcus salivarius ATCC 25975 [Lortie 2000]
- manN (Q5IRC0) (serotype 2); Streptococcus suis, Streptococcus suis SX332 [Lun 2005]
- manP (O31645); Bacillus subtilis [Sun 2010]
- ptsM (Q46072); Corynebacterium glutamicum, Corynebacterium glutamicum ATCC 13032 [Lee 1994]

Natural substrates and products:
- the enzyme is the major transporter for D-mannose and also transports efficiently D-glucose, 2-deoxyglucose, D-fructose, N-acetylglucosamine, and glucosamine; Escherichia coli [Plumbridge 1998]
- [protein]-Npi-phospho-L-histidine + 2-deoxy-D-glucose[side 1] -> [protein]-L-histidine + 2-deoxy-D-glucose 6-phosphate[side 2]; Salmonella enterica [Stock 1982]
- [protein]-Npi-phospho-L-histidine + D-fructose[side 1] -> [protein]-L-histidine + D-fructose 6-phosphate[side 2]; Salmonella enterica [Stock 1982]
- [protein]-Npi-phospho-L-histidine + D-glucose[side 1] -> [protein]-L-histidine + D-glucose 6-phosphate[side 2]; Salmonella enterica [Stock 1982]
- [protein]-Npi-phospho-L-histidine + D-mannose[side 1] -> [protein]-L-histidine + D-mannose 6-phosphate[side 2]; Escherichia coli, Escherichia coli 301, Listeria monocytogenes, Listeria monocytogenes BAA-679, Oenococcus oeni, Tetragenococcus halophilus, Tetragenococcus halophilus I-13, Corynebacterium glutamicum, Corynebacterium glutamicum ATCC 13032, Bacillus subtilis, Salmonella enterica, Streptococcus salivarius, Streptococcus salivarius ATCC 25975, Lactiplantibacillus pentosus, Lactiplantibacillus pentosus MD353, Streptococcus suis, Streptococcus suis SX332 [Aboulwafa 2003, Vu-Khac 2009, Jamal 2013, Okochi 2007, Abe 1991, Rhiel 1994, Huber 1996, Lee 1994, Saris 1987a, Sun 2010, Stock 1982, Stolz 1993, Lortie 2000, Chaillou 2001, Plumbridge 1998, Bobrovskyy 2016, Williams 1986, Lun 2005]

Substrates and products:
- the enzyme possesses a strict acceptor specificity toward Glc-beta1,3-GalNAc-diphospho-lipids; Clostridioides difficile, Clostridioides difficile 630 [Ma 2020]
- the enzyme shows no activity with GDP-Glc2dO, GDP-L-fucose, GDP-L-galactose, GTP, UDP-D-mannose, UDP-D-glucose, and CMPNeu5Ac; Clostridioides difficile, Clostridioides difficile 630 [Ma 2020]
- [protein]-Npi-phospho-L-histidine + 2-deoxy-D-glucose [side 1] -> [protein]-L-histidine + 2-deoxy-D-glucose 6-phosphate[side 2]; Lactiplantibacillus pentosus, Lactiplantibacillus pentosus MD353 [Chaillou 2001]
- [protein]-Npi-phospho-L-histidine + 2-deoxyglucose[side 1] -> [protein]-L-histidine + 2-deoxyglucose 6-phosphate[side 2]; Escherichia coli, Escherichia coli 301 [Aboulwafa 2003, Williams 1986]
- [protein]-Npi-phospho-L-histidine + D-glucose[side 1] -> [protein]-L-histidine + D-glucose 6-phosphate[side 2]; Lactiplantibacillus pentosus, Lactiplantibacillus pentosus MD353 [Chaillou 2001]
- [protein]-Npi-phospho-L-histidine + N-acetyl-D-glucosamine [side 1] -> [protein]-L-histidine + N-acetyl-D-glucosamine 6-phosphate[side 2]; Lactiplantibacillus pentosus, Lactiplantibacillus pentosus MD353 [Chaillou 2001]
- GDP-2-azido-2-deoxy-D-glucose + Glcbeta1,3-GalNAc-PP-CPh -> ? (61% activity compared to GDP-D-mannose); Clostridioides difficile, Clostridioides difficile 630 [Ma 2020]
- GDP-2-azido-2-deoxy-D-mannose + Glcbeta1,3-GalNAc-PP-CPh -> ? (86% activity compared to GDP-D-mannose); Clostridioides difficile, Clostridioides difficile 630 [Ma 2020]
- GDP-4-azido-4-deoxy-D-mannose + Glcbeta1,3-GalNAc-PP-CPh -> ? (31% activity compared to GDP-D-mannose); Clostridioides difficile, Clostridioides difficile 630 [Ma 2020]
- GDP-D-glucopyranosylamine + Glcbeta1,3-GalNAc-PP-CPh -> ? (67% activity compared to GDP-D-mannose); Clostridioides difficile [Ma 2020]
- GDP-D-glucose + Glcbeta1,3-GalNAc-PP-CPh -> ? (66% activity compared to GDP-D-mannose); Clostridioides difficile [Ma 2020]
- GDP-D-mannobiosyl fluoride + Glcbeta1,3-GalNAc-PP-CPh -> ? (88% activity compared to GDP-D-mannose); Clostridioides difficile [Ma 2020]
- GDP-D-mannopyranosylamine + Glcbeta1,3-GalNAc-PP-CPh -> ? (64% activity compared to GDP-D-mannose); Clostridioides difficile [Ma 2020]
- GDP-D-mannose + Glcbeta1,3-GalNAc-PEG -> Man-alpha1-P-6-Glc-beta1,3-GalNAc-PEG + GMP; Clostridioides difficile [Ma 2020]
- GDP-D-mannose + Glcbeta1,3-GalNAc-PP-CPh -> Man-alpha1-P-6-Glc-beta1,3-GalNAc-PP-CPh + GMP (100% activity); Clostridioides difficile [Ma 2020]
- GDP-D-talose + Glcbeta1,3-GalNAc-PP-CPh -> ? (48% activity compared to GDP-D-mannose); Clostridioides difficile [Ma 2020]

Activators (+):
- Pel protein; Escherichia coli [Williams 1986]

Inhibitors (-):
- not inhibited by D-fructose; Salmonella enterica [Stock 1982]
- D-fructose (0.0015 mM almost totally inhibits uptake of D-mannose); Streptococcus mutans [Liberman 1984]
- D-mannose (0.0105 mM almost totally inhibits uptake of D-mannose); Streptococcus mutans [Liberman 1984]

KM:
- 0.015 mM for D-glucose[side 1] (at pH 7.5 and 25°C); Salmonella enterica [Stock 1982]
- 0.02 mM for D-fructose[side 1] (at pH 7.5 and 25°C); Salmonella enterica [Stock 1982]
- 0.045 mM for D-mannose[side 1] (at pH 7.5 and 25°C); Salmonella enterica [Stock 1982]
- 0.2 mM for 2-deoxy-D-glucose[side 1] (at pH 7.5 and 25°C); Salmonella enterica [Stock 1982]
- 0.576 mM for GDP-D-mannose (at pH 8.0 and 37°C); Clostridioides difficile [Ma 2020]
- 0.934 mM for Glcbeta1,3-GalNAc-PP-CPh (at pH 8.0 and 37°C); Clostridioides difficile [Ma 2020]

kcat:
- 2.248 s-1 for GDP-D-mannose (at pH 8.0 and 37°C); Clostridioides difficile [Ma 2020]
- 2.738 s-1 for Glcbeta1,3-GalNAc-PP-CPh (at pH 8.0 and 37°C); Clostridioides difficile [Ma 2020]

kcat/KM:
- 2.931 mM-1 s-1 for Glcbeta1,3-GalNAc-PP-CPh (at pH 8.0 and 37°C); Clostridioides difficile [Ma 2020]
- 3.903 mM-1 s-1 for GDP-D-mannose (at pH 8.0 and 37°C); Clostridioides difficile [Ma 2020]

Function:
- malfunction (a 2-deoxyglucose-induced selective defect in the membrane component ElI man of the phosphoenolpyruvate:mannose phosphotransferase system can partially release glucose-mediated catabolite repression but not fructose-mediated catabolite repression in soy pediococci); Tetragenococcus halophilus [Abe 1991]
- metabolism (Man-PTS subunits IIC and IID are necessary for bacteriocin BacSJ activity); Lactococcus lactis [Tymoszewska 2020]
- metabolism (small RNA SgrS-mediated down regulation of the enzyme is required for growth rescue in the presence of 2-deoxyglucose); Escherichia coli [Bobrovskyy 2016]
- metabolism (the enzyme is an important component in catabolite repression in Lactobacillus pentosus and regulates the synthesis of the enzyme EIIFru); Lactiplantibacillus pentosus [Chaillou 2001]
- metabolism (the enzyme is responsible for the formation of the Man-alpha1-P-6-Glc linkage in Clostridium difficile polysaccharide II); Clostridioides difficile [Ma 2020]
- metabolism (the enzyme is the dominant transporter for glucose, mannose, galactose, glucosamine and N-acetylglucosamine, and has a dominant influence on sugar-specific, CcpA-independent catabolite repression); Streptococcus mutans [Zeng 2017]
- metabolism (the gene products of genes manX, man Y and manZ are involved in mannose uptake. In addition, man Y codes for the Pel function, necessary for penetration of lambda-DNA); Escherichia coli [Saris 1987a]
- physiological function (EIItMantexpression leads to an enhanced sensitivity of Enterococcus faecalis to the bacteriocin mesentericin Y105); Enterococcus faecalis [Hechard 2001]
- physiological function (all three subunits. IIIMan, II-PMm and II-MMan are required for sugar transport and phosphorylation, while subunits II-PMm and II-MMan alone are sufficient for penetration of lambda DNA); Escherichia coli [Erni 1987]
- physiological function (both IIC and IID components of the mannose phosphotransferase system play an important role in the specific recognition between the bacteriocin-receptor complex and the immunity protein PedB. PedB directly interacts with the IIC protein, IID protein and pediocin PA-1 to form a complex, therefore preventing membrane permeabilization and cell death); Lactiplantibacillus plantarum [Zhou 2016]
- physiological function (mannose-specific phosphotransferase system component IID represses expression of suilysin in serotype 2 Streptococcus suis); Streptococcus suis [Lun 2005]
- physiological function (the enzyme and especially subunit MptD is involved in sensitivity to mesentericin Y105); Listeria monocytogenes [Dalet 2001]
- physiological function (the enzyme is required for mannose transport and penetration of lambdaDNA in Escherichia coli K-12); Escherichia coli [Saris 1987b]
- physiological function (the enzyme participates in glucose-mediated carbon catabolite repression and downregulation of virulence gene expression, and it is the receptor for class IIa bacteriocins); Listeria monocytogenes [Vu-Khac 2009]

Expression:
- down-regulated (manX gene expression is negatively regulated by NagC and Mlc proteins); Escherichia coli [Plumbridge 1998]
- down-regulated (small RNA SgrS-mediates down regulation of the enzyme); Escherichia coli [Bobrovskyy 2016]
- up-regulated (after exposure to organic solvents like 10% (v/v) n-hexane, cyclohexane, p-xylene, or toluene, the expression levels of manX, manY, and manZ genes are strongly upregulated by 13.2, 10, and 7folds, respectively, after 2 min and then decrease after 10 min); Escherichia coli [Okochi 2007]

Localisation:
- cytoplasm; Streptococcus salivarius [Lortie 2000]
- cytoplasmic membrane; Escherichia coli [Huber 1996]
- membrane; Escherichia coli, Tetragenococcus halophilus, Bacillus subtilis, Lactococcus lactis [Aboulwafa 2003, Abe 1991, Rhiel 1994, Sun 2010, Erni 1987, Stolz 1993, Tymoszewska 2020]
- membrane (integral membrane protein); Oenococcus oeni [Jamal 2013]
- soluble; Escherichia coli [Aboulwafa 2003]

Post-translational modification:
- phosphoprotein; Escherichia coli [Stolz 1993]

Variants:
- H10C (the phosphorylation site mutant of subunit IIABMan is inactive); Escherichia coli [Stolz 1993]
- H10C/H175C (the phosphorylation site mutant of subunit IIABMan is inactive); Escherichia coli [Stolz 1993]
- H175C (the phosphorylation site mutant of subunit IIABMan is inactive); Escherichia coli [Stolz 1993]
- H219Q (the phosphorylation site mutant of subunit IIABMan show less than 7% of wild type activity); Escherichia coli [Stolz 1993]
- H86N (the phosphorylation site mutant of subunit IIABMan is inactive); Escherichia coli [Stolz 1993]
- K48C (the phosphorylation site mutant of subunit IIABMan shows more than 50% of wild type activity); Escherichia coli [Stolz 1993]
- S110C (the phosphorylation site mutant of subunit IIABMan shows more than 50% of wild type activity); Escherichia coli [Stolz 1993]
- S72C (the phosphorylation site mutant of subunit IIABMan show less than 7% of wild type activity); Escherichia coli [Stolz 1993]
- W12F (the phosphorylation site mutant of subunit IIABMan show less than 7% of wild type activity); Escherichia coli [Stolz 1993]

Subunits:
- x * 3500 + x * 31000 + x * 28000, subunit IIIMan and subunit II-PMan and subunit II-MMan, SDS-PAGE; Escherichia coli [Erni 1987]
- x * 35000 + x * 27000 + x * 21000, SDS-PAGE; Escherichia coli [Saris 1987a]
- x * 35000 + x * 31000 + x * 27000, calculated from amino acid sequence; Escherichia coli [Huber 1996]
- x * 35200, subunit IIABLMan, calculated from amino acid sequence; Streptococcus salivarius [Lortie 2000]
- x * 35500, subunit IIABLMan, SDS-PAGE; Streptococcus salivarius [Lortie 2000]
- x * 50000, recombinant enzyme, SDS-PAGE; Clostridioides difficile [Ma 2020]
- x * 72570, calculated from amino acid sequence; Corynebacterium glutamicum [Lee 1994]
- heterodimer (2 * 31020 + 1 * 27640, calculated from amino acid sequence); Escherichia coli [Rhiel 1994]

Molecular weight:
- 100000 Da (calculated from electronmicrographs of freeze fractured proteoliposomes containing particles of the HCMan/IIDMan subcomplex); Escherichia coli [Rhiel 1994]
- 21000 Da (x * 35000 + x * 27000 + x * 21000, SDS-PAGE); Escherichia coli [Saris 1987a]
- 27000 Da (x * 35000 + x * 27000 + x * 21000, SDS-PAGE); Escherichia coli [Saris 1987a]
- 27000 Da (x * 35000 + x * 31000 + x * 27000, calculated from amino acid sequence); Escherichia coli [Huber 1996]
- 27640 Da (2 * 31020 + 1 * 27640, calculated from amino acid sequence); Escherichia coli [Rhiel 1994]
- 28000 Da (x * 3500 + x * 31000 + x * 28000, subunit IIIMan and subunit II-PMan and subunit II-MMan, SDS-PAGE); Escherichia coli [Erni 1987]
- 31000 Da (x * 3500 + x * 31000 + x * 28000, subunit IIIMan and subunit II-PMan and subunit II-MMan, SDS-PAGE); Escherichia coli [Erni 1987]
- 31000 Da (x * 35000 + x * 31000 + x * 27000, calculated from amino acid sequence); Escherichia coli [Huber 1996]
- 31020 Da (2 * 31020 + 1 * 27640, calculated from amino acid sequence); Escherichia coli [Rhiel 1994]
- 35000 Da (x * 35000 + x * 27000 + x * 21000, SDS-PAGE); Escherichia coli [Saris 1987a]
- 35000 Da (x * 35000 + x * 31000 + x * 27000, calculated from amino acid sequence); Escherichia coli [Huber 1996]
- 35200 Da (x * 35200, subunit IIABLMan, calculated from amino acid sequence); Streptococcus salivarius [Lortie 2000]
- 35500 Da (x * 35500, subunit IIABLMan, SDS-PAGE); Streptococcus salivarius [Lortie 2000]
- 72570 Da (x * 72570, calculated from amino acid sequence); Corynebacterium glutamicum [Lee 1994]
- 89700 Da (calculated from amino acid sequence); Escherichia coli [Rhiel 1994]

Storage:
- -20°C, 50 mM Tris-HCl, pH 7.5, 100 mM NaCl, and 50% (v/v) glycerol, 3 months, no loss of activity; Clostridioides difficile [Ma 2020]

Cloning:
- expressed in Escherichia coli BL21(DE3) cells; Clostridioides difficile [Ma 2020]
- expressed in Escherichia coli DH5alpha cells; Streptococcus suis [Lun 2005]
- expressed in Escherichia coli JA300 cells; Escherichia coli [Okochi 2007]
- expressed in Escherichia coli strain ZSCll3; Corynebacterium glutamicum [Lee 1994]
- expressed in Escherichia coli XL-1 Blue cells; Streptococcus salivarius, Listeria monocytogenes [Lortie 2000, Dalet 2001]

Purification:
- Ni-NTA column chromatography; Clostridioides difficile [Ma 2020]

Names used:
- CD2775; Clostridioides difficile [Ma 2020]
- EII; Streptococcus salivarius [Lortie 2000]
- EII man; Tetragenococcus halophilus, Corynebacterium glutamicum [Abe 1991, Lee 1994]
- EII(t)Man; Listeria monocytogenes [Vu-Khac 2009]
- EIIABCDman; Escherichia coli [Bobrovskyy 2016]
- EIIMan; Bacillus subtilis, Lactiplantibacillus pentosus, Streptococcus mutans [Sun 2010, Chaillou 2001, Zeng 2017]
- EIItMan; Enterococcus faecalis, Listeria monocytogenes [Hechard 2001, Dalet 2001]
- EIItMan phosphotransferase system permease; Listeria monocytogenes [Vu-Khac 2009]
- enzyme II; Streptococcus salivarius, Escherichia coli [Lortie 2000, Plumbridge 1998]
- Enzyme II Man; Escherichia coli [Saris 1987a]
- enzyme IIMan; Salmonella enterica [Stock 1982]
- glucose/mannose-phosphotransferase system permease; Streptococcus mutans [Zeng 2017]
- II-AMan (subunit); Escherichia coli [Williams 1986]
- II-BMan (subunit); Escherichia coli [Williams 1986]
- II-MMan (subunit); Escherichia coli [Erni 1987]
- II-PMan (subunit); Escherichia coli [Erni 1987]
- IIAB protein; Streptococcus salivarius [Lortie 2000]
- IIABLMan (part of the phosphoenolpyruvate:mannose phosphotransferase system); Streptococcus salivarius [Lortie 2000]
- IIABMan (subunit); Escherichia coli [Huber 1996, Stolz 1993]
- IIAMan (subunit); Listeria monocytogenes [Vu-Khac 2009]
- IIAmannose (isoform); Oenococcus oeni [Jamal 2013]
- IIBMan (subunit); Listeria monocytogenes [Vu-Khac 2009]
- IIBmannose (isoform); Oenococcus oeni [Jamal 2013]
- IICMan (subunit); Escherichia coli [Rhiel 1994, Huber 1996]
- IICmannose (isoform); Oenococcus oeni [Jamal 2013]
- IIDMan; Streptococcus suis [Lun 2005]
- IIDMan (subunit); Listeria monocytogenes, Escherichia coli [Vu-Khac 2009, Rhiel 1994, Huber 1996]
- IIDmannose (isoform); Oenococcus oeni [Jamal 2013]
- IIIMan (subunit); Escherichia coli [Erni 1987]
- IIMan; Escherichia coli [Aboulwafa 2003]
- IIMan (mannose-specific complex of the phosphoenolpyruvate:glycose phosphotransferase system); Escherichia coli [Williams 1986]
- Man-PTS; Lactococcus lactis [Tymoszewska 2020]
- man-PTS EII; Lactiplantibacillus plantarum [Zhou 2016]
- ManA; Oenococcus oeni [Jamal 2013]
- ManB; Oenococcus oeni [Jamal 2013]
- ManC; Oenococcus oeni [Jamal 2013]
- manL; Streptococcus salivarius [Lortie 2000]
- manLMN; Streptococcus mutans [Zeng 2017]
- manN; Streptococcus suis [Lun 2005]
- mannose enzyme II; Escherichia coli, Corynebacterium glutamicum [Aboulwafa 2003, Lee 1994]
- mannose permease; Escherichia coli [Aboulwafa 2003, Erni 1987]
- mannose permease IID; Streptococcus suis [Lun 2005]
- mannose phosphotransferase system; Lactiplantibacillus plantarum [Zhou 2016]
- mannose PTS; Escherichia coli [Plumbridge 1998]
- mannose PTS permease; Enterococcus faecalis [Hechard 2001]
- mannose transporter; Escherichia coli [Rhiel 1994, Huber 1996, Stolz 1993]
- mannose-specific Enzyme II; Escherichia coli [Saris 1987a]
- mannose-specific phosphotransferase system component IID; Streptococcus suis [Lun 2005]
- mannose-specific PTS; Lactococcus lactis [Tymoszewska 2020]
- mannosyl-1-phosphotransferase; Clostridioides difficile [Ma 2020]
- ManPT; Clostridioides difficile [Ma 2020]
- manR; Listeria monocytogenes [Vu-Khac 2009]
- ManX (subunit); Escherichia coli [Saris 1987b]
- manXYZ; Escherichia coli [Okochi 2007, Bobrovskyy 2016]
- manXYZ (locus name); Escherichia coli [Saris 1987a, Saris 1987b]
- manXYZ (the manXYZ operon (previously ptsM,ptsL) encodes three proteins forming the enzyme II of the so-called mannose PTS which is the major transporter for D-mannose and also transports efficiently D-glucose, 2-deoxyglucose, D-fructose, N-acetylglucosamine, and glucosamine); Escherichia coli [Plumbridge 1998]
- ManY (subunit); Escherichia coli [Saris 1987b]
- ManZ (subunit); Escherichia coli [Saris 1987b]
- MptA (subunit of EIIMant); Listeria monocytogenes [Dalet 2001]
- MptC (subunit of EIIMant); Listeria monocytogenes [Dalet 2001]
- MptD (membrane subunit of EIIMant); Listeria monocytogenes [Dalet 2001]
- permease IIC (membrane subunit of the mannose-specific quaternary phosphotransferase system); Lactococcus lactis [Tymoszewska 2020]
- phosphoenolpyruvate-dependent phosphotransferase system; Streptococcus mutans [Liberman 1984]
- protein enzyme II; Bacillus subtilis [Sun 2010]
- ptnABCD; Lactococcus lactis [Tymoszewska 2020]
- PTS permease; Streptococcus mutans [Zeng 2017]
- ptsL pel/ptsM (locus name); Escherichia coli [Saris 1987a]
- ptsLPM (locus name); Escherichia coli [Erni 1987]
- ptsM; Salmonella enterica, Escherichia coli [Stock 1982, Williams 1986]

References:
[Aboulwafa 2003] Aboulwafa, M.; Saier, M.H., Jr. Soluble sugar permeases of the phosphotransferase system in Escherichia coli: Evidence for two physically distinct forms of the proteins in vivo (2003), Mol. Microbiol., 48, 131-141.
[Vu-Khac 2009] Vu-Khac, H.; Miller, K.W. Regulation of mannose phosphotransferase system permease and virulence gene expression in Listeria monocytogenes by the EII(t)Man transporter (2009), Appl. Environ. Microbiol., 75, 6671-6678.
[Jamal 2013] Jamal, Z.; Miot-Sertier, C.; Thibau, F.; Dutilh, L.; Lonvaud-Funel, A.; Ballestra, P.; Le Marrec, C.; Dols-Lafargue, M. Distribution and functions of phosphotransferase system genes in the genome of the lactic acid bacterium Oenococcus oeni (2013), Appl. Environ. Microbiol., 79, 3371-3379.
[Okochi 2007] Okochi, M.; Kurimoto, M.; Shimizu, K.; Honda, H. Increase of organic solvent tolerance by overexpression of manXYZ in Escherichia coli (2007), Appl. Microbiol. Biotechnol., 73, 1394-1399.
[Abe 1991] Abe, K.; Uchida, K. Release of glucose-mediated catabolite repression due to a defect in the membrane fraction of phosphoenolpyruvate: mannose phosphotransferase system in Pediococcus halophilus (1991), Arch. Microbiol., 155, 517-520.
[Rhiel 1994] Rhiel, E.; Flukiger, K.; Wehrli, C.; Erni, B. The mannose transporter of Escherichia coli K12: oligomeric structure, and function of two conserved cysteines (1994), Biol. Chem. Hoppe-Seyler, 375, 551-560.
[Huber 1996] Huber, F.; Erni, B. Membrane topology of the mannose transporter of Escherichia coli K12 (1996), Eur. J. Biochem., 239, 810-817.
[Lee 1994] Lee, J.K.; Sung, M.H.; Yoon, K.H.; Yu, J.H.; Oh, T.K. Nucleotide sequence of the gene encoding the Corynebacterium glutamicum mannose enzyme II and analyses of the deduced protein sequence (1994), FEMS Microbiol. Lett., 119, 137-145.
[Saris 1987a] Saris, P.; Palva, E. The ptsL, pel/ptsM (manXYZ) locus consists of three genes involved in mannose uptake in Escherichia coli K12 (1987), FEMS Microbiol. Lett., 44, 371-376.
[Saris 1987b] Saris, P.; Palva, E. Regulation of manX (ptsL) and manY (pel) genes required for mannose transport and penetration of lambdaDNA in Escherichia coli K12 (1987), FEMS Microbiol. Lett., 44, 377-382.
[Liberman 1984] Liberman, E.S.; Bleiweis, A.S. Transport of glucose and mannose by a common phosphoenolpyruvate-dependent phosphotransferase system in Streptococcus mutans GS5 (1984), Infect. Immun., 43, 1106-1109.
[Sun 2010] Sun, T.; Altenbuchner, J. Characterization of a mannose utilization system in Bacillus subtilis (2010), J. Bacteriol., 192, 2128-2139.
[Stock 1982] Stock, J.; Waygood, E.; Meadow, N.; Postma, P.; Roseman, S. Sugar transport by the bacterial phosphotransferase system. The glucose receptors of the Salmonella typhimurium phosphotransferase system (1982), J. Biol. Chem., 257, 14543-14552.
[Erni 1987] Erni, B.; Zanolari, B.; Kocher, H. The mannose permease of Escherichia coli consists of three different proteins. Amino acid sequence and function in sugar transport, sugar phosphorylation, and penetration of phage lambda DNA (1987), J. Biol. Chem., 262, 5238-5247.
[Stolz 1993] Stolz, B.; Huber, M.; Markovic-Housley, Z.; Erni, B. The mannose transporter of Escherichia coli: Structure and function of the IIABMan subunit (1993), J. Biol. Chem., 268, 27094-27099.
[Lortie 2000] Lortie, L.; Pelletier, M.; Vadeboncoeur, C.; Frenette, M. The gene encoding IIABLMan in Streptococcus salivarius is part of a tetracistronic operon encoding a phosphoenolpyruvate: Mannose/glucose phosphotransferase system (2000), Microbiology, 146, 677-685.
[Hechard 2001] Hechard, Y.; Pelletier, C.; Cenatiempo, Y.; Frere, J. Analysis of sigma(54)-dependent genes in Enterococcus faecalis: a mannose PTS permease (EIIMan) is involved in sensitivity to a bacteriocin, mesentericin Y105 (2001), Microbiology, 147, 1575-1580.
[Dalet 2001] Dalet, K.; Cenatiempo, Y.; Cossart, P.; Hechard, Y.; Hechard, Y. A sigma54-dependent PTS permease of the mannose family is responsible for sensitivity of Listeria monocytogenes to mesentericin Y105 (2001), Microbiology, 147, 3263-3269.
[Chaillou 2001] Chaillou, S.; Postma, P.; Pouwels, P. Contribution of the phosphoenolpyruvate: Mannose phosphotransferase system to carbon catabolite repression in Lactobacillus pentosus (2001), Microbiology, 147, 671-679.
[Plumbridge 1998] Plumbridge, J. Control of the expression of the manXYZ operon in Escherichia coli: Mlc is a negative regulator of the mannose PTS (1998), Mol. Microbiol., 27, 369-380.
[Bobrovskyy 2016] Bobrovskyy, M.; Vanderpool, C.K. Diverse mechanisms of post-transcriptional repression by the small RNA regulator of glucose-phosphate stress (2016), Mol. Microbiol., 99, 254-273.
[Williams 1986] Williams, N.; Fox, D.; Shea, C.; Roseman, S. Pel, the protein that permits lambda DNA penetration of Escherichia coli, is encoded by a gene in ptsM and is required for mannose utilization by the phosphotransferase system (1986), Proc. Natl. Acad. Sci. USA, 83, 8934-8938.
[Lun 2005] Lun, S.; Willson, P.J. Putative mannose-specific phosphotransferase system component IID represses expression of suilysin in serotype 2 Streptococcus suis (2005), Vet. Microbiol., 105, 169-180.
[Ma 2020] Ma, Z.; Zhang, G.; Gadi, M.; Guo, Y.; Wang, P.; Li, L. Clostridioides difficile cd2775 encodes a unique mannosyl-1-phosphotransferase for polysaccharide II biosynthesis (2020), ACS Infect. Dis., 6, 680-686 .
[Zeng 2017] Zeng, L.; Chakraborty, B.; Farivar, T.; Burne, R. Coordinated regulation of the EIIMan and fruRKI operons of Streptococcus mutans by global and fructose-specific pathways (2017), Appl. Environ. Microbiol., 83, e01403-17 .
[Tymoszewska 2020] Tymoszewska, A.; Walczak, P.; Aleksandrzak-Piekarczyk, T. Bacsj another bacteriocin with distinct spectrum of activity that targets Man-PTS (2020), Int. J. Mol. Sci., 21, 1-18 .
[Zhou 2016] Zhou, W.; Wang, G.; Wang, C.; Ren, F.; Hao, Y. Both IIC and IID components of mannose phosphotransferase system are involved in the specific recognition between immunity protein PedB and bacteriocin-receptor complex (2016), PLoS ONE, 11, e0164973 .